Candidate Homo sapiens genes, from OCR of the figure and alias matching: CD14, JAK1, TYK2, STAT3, SOCS1, SOCS3, STAT1

Caption: Figure 1. Interactions between microbial pathogens and IL-10-JAK-STAT signaling pathway elements. Recent studies (reference shown in parentheses) have shown C. burnetii, M. avium, S. agalactiae and other Gram-negative pathogens induce IL-10 synthesis in contrast to protozoa such as L. major and commensal L. rhamnosus that inhibit its production. STAT3, normally recruited and phosphorylated at the IL-10 receptor complex, are directly engaged by pathogens including S. enteria and T. gondii. Viruses such as HIV also affect STAT3 directly, or indirectly by producing homologs that compete with IL-10 for receptor complex docking sites, as shown for CMV. Nuclear translocation of active STAT3 for contact with STAT binding elements is a potential pathway element for pathogen-driven effects that has not yet been described. SOCS1 and SOCS3, induced as a result of IL-10 signaling through MAPK and AKT/PKB, suppress LPS/TLR4/CD14-induced IL-10, IL-6 biological activity from gp130 receptors, MHC class II, and STAT1-induced mediators including NO, TNF-α and IFN-γ. Microbes such as L. major hijack this element within the pathway to abrogate suppressive effects of SOCS toward active STAT3 as a mechanism of interfering with antimicrobial responses in macrophages.
Paper: Infection-induced IL-10 and JAK-STAT. Alison J. Carey, et al. JAKSTAT. 2012 Jul 1;1(3):159-167. PMC3670239, F1
Pathway figure: Infection-induced IL-10 and JAK-STAT
